CLEC18B (Homo sapiens): relations recorded in Comparative Toxicogenomics Database
This database curates links between chemicals and genes. Its gene-to-gene pairs are inferred by rule, often only because both genes are linked to the same chemical, so the cited papers may not show a direct effect.

CLEC18B has its expression controlled by INS [PMID 28628672].
CLEC18B has its state changed by OGA.
CLEC18B is affected by 3-isobutyl-1-methyl-7H-xanthine [PMID 28628672]; S-(1,2-dichlorovinyl)-L-cysteine [PMID 35811015]; aflatoxin B1 [PMID 32234424]; aristolochic acid A [PMID 33212167]; benzo[a]pyrene [PMID 27901495, 32234424]; bis(2-ethylhexyl) phthalate [PMID 31163220]; bisphenol A [PMID 28628672]; copper(II) sulfate [PMID 19549813]; dexamethasone [PMID 28628672]; enzyme inhibitor [PMID 23301498]; ethylparaben [PMID 37690743]; indometacin [PMID 28628672]; propanal [PMID 26079696]; sodium arsenite [PMID 34032870]; valproic acid [PMID 29154799].